Organism: Marinobacter nauticus (strain ATCC 700491 / DSM 11845 / VT8) (Marinobacter aquaeolei)

Sub-pathway: (S)-malate from isocitrate
Step 2 of 2: Malate synthase G, gene glcB (Maqu_1843), UniProt A1U1Q6, EC 2.3.3.9
  glyoxylate + acetyl-CoA + H2O = (S)-malate + CoA + H(+) [RHEA:18181]
  Cofactors: Mg(2+)
  Location: Cytoplasm
  Evidence for the pathway: by sequence model

Pathway: glyoxylate cycle (carbohydrate metabolism) in Marinobacter nauticus (strain ATCC 700491 / DSM 11845 / VT8) (Marinobacter aquaeolei).
